20S proteasome subunit beta 9
KEGG ortholog K02741
Symbol: PSMB9, LMP2
EC: 3.4.25.1

Pathways:
- Proteasome (map03050)

Diseases:
- Proteasome-associated autoinflammatory syndrome (H02532)

Functional classification:
- KEGG Orthology (KO) > Brite Hierarchies > Protein families: metabolism > Peptidases and inhibitors
- KEGG Orthology (KO) > Brite Hierarchies > Protein families: genetic information processing > Proteasome
- Enzymes > 3. Hydrolases > 3.4  Acting on peptide bonds (peptidases) > 3.4.25  Threonine endopeptidases > 3.4.25.1  proteasome endopeptidase complex
- Peptidases and inhibitors > Threonine peptidases > Family T1: proteasome family
- Proteasome > Eukaryotic proteasome > Core particles (20S proteasome) > beta type subunits

Genes in model organisms:
- Homo sapiens (human): PSMB9
- Mus musculus (house mouse): Psmb9
- Rattus norvegicus (rat): Psmb9
- Danio rerio (zebrafish): psmb9a

References:
- Strehl B et al. Interferon-gamma, the functional plasticity of the ubiquitin-proteasome system, and MHC class I antigen processing. Immunol Rev 207:19-30 (2005) doi:10.1111/j.0105-2896.2005.00308.x
- Akiyama K et al. Replacement of proteasome subunits X and Y by LMP7 and LMP2 induced by interferon-gamma for acquirement of the functional diversity responsible for antigen processing. FEBS Lett 343:85-8 (1994) PMID:8163024
